Bingzheng1990_GlucocorticoidsSecretion (BioModels MODEL1172200168)

Publication: doi:10.1007/BF00386598, doi:10.1007%2FBF00386598

This a model from the article:
A mathematical model of the regulation system of the secretion of glucocorticoids
Liu Bingzheng, Zhao Zhenye and Chen Liansong Journal of Biological Physics 1990 17(4):221-233 doi:10.1007/BF00386598 ,
Abstract:
We propose a mathematical model for the regulation system of the secretion of glucocorticoids and determined the coefficients in the system of ordinary differential equations. Some results are calculated which agree with the experimental results.
This model was taken from the CellML repository and automatically converted to SBML.
The original model was: Liu Bingzheng, Zhao Zhenye and Chen Liansong, (1990) - version01
The original CellML model was created by:
Lloyd, Catherine, May
The University of Auckland
The Bioengineering Institute


Rules and equations
- d(X1)/dt = a0 + a1 / (1 + a2 * X3) - b1 * X1
- d(X2)/dt = (a3 + a4 * X1) / (1 + a5 * X3) - b2 * X2
- d(X3)/dt = a6 + a7 * X2 - b3 * X3

Parameters
X1 = 10 ng ml; a0 = 0.0014 ng ml min; a1 = 0.000517 ng ml min; a2 = 0.0164 dl microg; b1 = 0.0598 first order rate constant; X2 = 0 pg ml; a3 = 1.38; a4 = 0.6; a5 = 0.00498 dl microg; b2 = 0.053 first order rate constant; X3 = 0 microg dl; a6 = 0.0084
a7 = 0.0081; b3 = 0.0138 first order rate constant